UTS2B
Organism: Homo sapiens
Identifier: Q765I0
Protein name: Urotensin-2B

Regulation collected from pathway and interaction resources:
FOXP3 (Forkhead box protein P3) regulates transcription of UTS2B [HTRIdb; PMID 20554955]

Intercellular roles and location: extracellular, ligand, secreted